Signaling pathway downstream of TLR4 receptor in platelets with related cellular events and their regulatory miRNAs*
Role of sepsis modulated circulating microRNAs. Bernadett Szilágyi, et al. EJIFCC. 2019 Jun;30(2):128-145. PMC6599195, F3

Possible Homo sapiens genes, matched automatically to the figure's text: TLR4, GC, IRAK4, SNAP23, TRAF6, VASP, TIRAP, CD14, MYD88
